Reaction class: C4a-C6a:S2a+*-*+O6a:O4a-O6a
KEGG reaction class RC00320 (atom-type changes at the reaction centre, the different atoms and the matched atoms)

## Substrate-product pairs
* Formate / Formyl-CoA
* Formate / S-Formylglutathione

## Reactions
* Formyl-CoA + H2O <=> CoA + Formate (R00521)
* S-Formylglutathione + H2O <=> Formate + Glutathione (R00527)
* Formyl-CoA + Oxalate <=> Formate + Oxalyl-CoA (R07290)

## Pathways
* Glyoxylate and dicarboxylate metabolism (rn00630)
* Methane metabolism (rn00680)
* Metabolic pathways (rn01100)
* Microbial metabolism in diverse environments (rn01120)

## Orthologs
* S-formylglutathione hydrolase [EC:3.1.2.12] (K01070)
* formyl-CoA transferase [EC:2.8.3.16] (K07749)
